# ligand
Organism: Homo sapiens
Source: HPMR, role

Members (251):
- AANAT, ACP6, ADAM15, ADAM9, ADCYAP1, ADIPOQ, ADM, AGRN, AGRP, AGT, AMH, ANGPT1, ANXA1, APLN, APOE, ARTN, ASIP, ASMT, AVP, BDNF, BMP15, BMP2, C3, C5, CALCB, CALR, CAMP, CCK, CCL1, CCL17, CCL19, CCL2, CCL20, CCL25, CCL27, CCL3, CCL5, CD55, CD70, CDH1, CGA, CHAT, CLCF1, CNTF, COL18A1, COL1A1, COL2A1, COL5A3, CORT, CRH
- CSF1, CSF2, CX3CL1, CXCL1, CXCL10, CXCL12, CXCL13, CXCL16, CXCL2, CXCL6, CYP11A1, DBH, DHH, DKK1, DLL4, DUSP18, EDA, EDN1, EDN3, EFNA1, EFNA2, EFNA5, EFNB1, EFNB2, EGF, EPO, F2, FASLG, FGF1, FGF2, FGF4, FLT3LG, FN1, FSHB, GAD1, GAL, GAS6, GCG, GDF5, GDNF, GHRH, GHRL, GIP, GNRH1, GPI, GRP, GUCA2A, HAS2, HCRT, HDC
- HPGDS, HSPG2, ICAM1, IFNA13, IFNG, IGF1, IGF2, IHH, IL11, IL12A, IL12B, IL13, IL15, IL17A, IL18, IL1B, IL2, IL21, IL22, IL23A, IL25, IL3, IL31, IL4, IL6, IL7, IL9, INHBA, INHBB, INSL3, JAG1, KISS1, KNG1, L1CAM, LAMA1, LAMA5, LAMB1, LEP, LHB, LIF, LIPH, LTF, MADCAM1, MDK, MLN, MST1, NCAM1, NDP, NGF, NMB
- NMU, NODAL, NPB, NPFF, NPPA, NPPB, NPS, NPVF, NPW, NPY, NRG1, NRG2, NRG3, NRTN, NTF3, NTN1, NTN3, NTNG1, NTS, NXPH1, OMG, OSM, OXT, PCSK1N, PDGFB, PDGFC, PENK, PF4, PLAU, PLG, PMCH, PNOC, PNP, POMC, PRL, PRLH, PROC, PROK1, PSEN1, PSPN, PTDSS1, PTGS2, PTH, PTHLH, PTN, RARRES2, RELN, REN, RGMA, RLN2
- RLN3, RSPO1, RTN4, SCT, SELPLG, SEMA3A, SEMA3C, SEMA3E, SEMA3F, SEMA4D, SEMA5A, SEMA7A, SHANK1, SHH, SLIT1, SLIT2, SST, TAC1, TF, TGFB1, TGFB2, TGM2, TH, THBS1, TNF, TNFSF10, TNFSF11, TNFSF12, TNFSF13, TNFSF13B, TNFSF14, TNFSF15, TNFSF18, TNFSF4, TNFSF8, TNFSF9, TPH1, TRH, TSHB, ULBP2, UTS2, VCAM1, VEGFA, VEGFC, VIP, WNT1, WNT4, WNT5A, WNT7A, WNT7B
- XCL1